Estradiol (part 30 of 36)
Homo sapiens, Comparative Toxicogenomics Database, MeSH D004958

- [Estradiol co-treated with TGFB1 protein] results in decreased expression of TRPV4 mRNA (PMID 30165855)
- [Estradiol co-treated with TGFB1 protein] results in decreased expression of TSLP mRNA (PMID 30165855)
- [Estradiol co-treated with TGFB1 protein] results in decreased expression of TSPAN1 mRNA (PMID 30165855)
- [Estradiol co-treated with TGFB1 protein] results in decreased expression of TSPAN33 mRNA (PMID 30165855)
- [Estradiol co-treated with TGFB1 protein] results in decreased expression of TSPAN7 mRNA (PMID 30165855)
- [Estradiol co-treated with TGFB1 protein] results in decreased expression of TSTD1 mRNA (PMID 30165855)
- [Estradiol co-treated with TGFB1 protein] results in decreased expression of TTC32 mRNA (PMID 30165855)
- [Estradiol co-treated with TGFB1 protein] results in decreased expression of TTC39A mRNA (PMID 30165855)
- [Estradiol co-treated with TGFB1 protein] results in decreased expression of TTC39C mRNA (PMID 30165855)
- [Estradiol co-treated with TGFB1 protein] results in decreased expression of TTC9 mRNA (PMID 30165855)
- [Estradiol co-treated with TGFB1 protein] results in decreased expression of TUBB4A mRNA (PMID 30165855)
- [Estradiol co-treated with TGFB1 protein] results in decreased expression of TXNRD1 mRNA (PMID 30165855)
- [Estradiol co-treated with TGFB1 protein] results in decreased expression of UBA7 mRNA (PMID 30165855)
- [Estradiol co-treated with TGFB1 protein] results in decreased expression of UBE2L6 mRNA (PMID 30165855)
- [Estradiol co-treated with TGFB1 protein] results in decreased expression of UBXN10 mRNA (PMID 30165855)
- [Estradiol co-treated with TGFB1 protein] results in decreased expression of UGT1A1 mRNA (PMID 30165855)
- [Estradiol co-treated with TGFB1 protein] results in decreased expression of UGT1A6 mRNA (PMID 30165855)
- [Estradiol co-treated with TGFB1 protein] results in decreased expression of ULBP1 mRNA (PMID 30165855)
- [Estradiol co-treated with TGFB1 protein] results in decreased expression of ULK3 mRNA (PMID 30165855)
- [Estradiol co-treated with TGFB1 protein] results in decreased expression of UNC5B mRNA (PMID 30165855)
- [Estradiol co-treated with TGFB1 protein] results in decreased expression of UNC5D mRNA (PMID 30165855)
- [Estradiol co-treated with TGFB1 protein] results in decreased expression of UPK1B mRNA (PMID 30165855)
- [Estradiol co-treated with TGFB1 protein] results in decreased expression of UPK3B mRNA (PMID 30165855)
- [Estradiol co-treated with TGFB1 protein] results in decreased expression of USH1G mRNA (PMID 30165855)
- [Estradiol co-treated with TGFB1 protein] results in decreased expression of USP18 mRNA (PMID 30165855)
- [Estradiol co-treated with TGFB1 protein] results in decreased expression of USP2 mRNA (PMID 30165855)
- [Estradiol co-treated with TGFB1 protein] results in decreased expression of UST mRNA (PMID 30165855)
- [Estradiol co-treated with TGFB1 protein] results in decreased expression of VAV3 mRNA (PMID 30165855)
- [Estradiol co-treated with TGFB1 protein] results in decreased expression of VCAM1 mRNA (PMID 30165855)
- [Estradiol co-treated with TGFB1 protein] results in decreased expression of VGLL1 mRNA (PMID 30165855)
- [Estradiol co-treated with TGFB1 protein] results in decreased expression of VILL mRNA (PMID 30165855)
- [Estradiol co-treated with TGFB1 protein] results in decreased expression of VSIR mRNA (PMID 30165855)
- [Estradiol co-treated with TGFB1 protein] results in decreased expression of VSNL1 mRNA (PMID 30165855)
- [Estradiol co-treated with TGFB1 protein] results in decreased expression of VTCN1 mRNA (PMID 30165855)
- [Estradiol co-treated with TGFB1 protein] results in decreased expression of VWA2 mRNA (PMID 30165855)
- [Estradiol co-treated with TGFB1 protein] results in decreased expression of VWF mRNA (PMID 30165855)
- [Estradiol co-treated with TGFB1 protein] results in decreased expression of WFDC2 mRNA (PMID 30165855)
- [Estradiol co-treated with TGFB1 protein] results in decreased expression of WNK2 mRNA (PMID 30165855)
- [Estradiol co-treated with TGFB1 protein] results in decreased expression of WNT10A mRNA (PMID 30165855)
- [Estradiol co-treated with TGFB1 protein] results in decreased expression of WNT3A mRNA (PMID 30165855)
- [Estradiol co-treated with TGFB1 protein] results in decreased expression of WNT4 mRNA (PMID 30165855)
- [Estradiol co-treated with TGFB1 protein] results in decreased expression of XKR6 mRNA (PMID 30165855)
- [Estradiol co-treated with TGFB1 protein] results in decreased expression of XKRX mRNA (PMID 30165855)
- [Estradiol co-treated with TGFB1 protein] results in decreased expression of YBX3 mRNA (PMID 30165855)
- [Estradiol co-treated with TGFB1 protein] results in decreased expression of ZBED3 mRNA (PMID 30165855)
- [Estradiol co-treated with TGFB1 protein] results in decreased expression of ZBTB16 mRNA (PMID 30165855)
- [Estradiol co-treated with TGFB1 protein] results in decreased expression of ZBTB7B mRNA (PMID 30165855)
- [Estradiol co-treated with TGFB1 protein] results in decreased expression of ZBTB7C mRNA (PMID 30165855)
- [Estradiol co-treated with TGFB1 protein] results in decreased expression of ZDHHC21 mRNA (PMID 30165855)
- [Estradiol co-treated with TGFB1 protein] results in decreased expression of ZDHHC23 mRNA (PMID 30165855)
- [Estradiol co-treated with TGFB1 protein] results in decreased expression of ZFYVE28 mRNA (PMID 30165855)
- [Estradiol co-treated with TGFB1 protein] results in decreased expression of ZG16B mRNA (PMID 30165855)
- [Estradiol co-treated with TGFB1 protein] results in decreased expression of ZMYND15 mRNA (PMID 30165855)
- [Estradiol co-treated with TGFB1 protein] results in decreased expression of ZNF219 mRNA (PMID 30165855)
- [Estradiol co-treated with TGFB1 protein] results in decreased expression of ZNF385C mRNA (PMID 30165855)
- [Estradiol co-treated with TGFB1 protein] results in decreased expression of ZNF395 mRNA (PMID 30165855)
- [Estradiol co-treated with TGFB1 protein] results in decreased expression of ZNF397 mRNA (PMID 30165855)
- [Estradiol co-treated with TGFB1 protein] results in decreased expression of ZNF467 mRNA (PMID 30165855)
- [Estradiol co-treated with TGFB1 protein] results in decreased expression of ZNF488 mRNA (PMID 30165855)
- [Estradiol co-treated with TGFB1 protein] results in decreased expression of ZNF524 mRNA (PMID 30165855)
- [Estradiol co-treated with TGFB1 protein] results in decreased expression of ZNF620 mRNA (PMID 30165855)
- [Estradiol co-treated with TGFB1 protein] results in decreased expression of ZNF750 mRNA (PMID 30165855)
- [Estradiol co-treated with TGFB1 protein] results in decreased expression of ZNF774 mRNA (PMID 30165855)
- [Estradiol co-treated with TGFB1 protein] results in decreased expression of ZSCAN16 mRNA (PMID 30165855)
- [Estradiol co-treated with TGFB1 protein] results in decreased expression of ZSCAN31 mRNA (PMID 30165855)
- [Estradiol co-treated with TGFB1 protein] results in increased expression of TGFB1I1 mRNA (PMID 30165855)
- [Estradiol co-treated with TGFB1 protein] results in increased expression of TGFB1 mRNA (PMID 30165855, 30165855)
- [Estradiol co-treated with TGFB1 protein] results in increased expression of TGFB2 mRNA (PMID 30165855)
- [Estradiol co-treated with TGFB1 protein] results in increased expression of TGFBI mRNA (PMID 30165855)
- [Estradiol co-treated with TGFB1 protein] results in increased expression of TGM2 mRNA (PMID 30165855)
- [Estradiol co-treated with TGFB1 protein] results in increased expression of THBS1 mRNA (PMID 30165855)
- [Estradiol co-treated with TGFB1 protein] results in increased expression of THBS2 mRNA (PMID 30165855)
- [Estradiol co-treated with TGFB1 protein] results in increased expression of THY1 mRNA (PMID 30165855)
- [Estradiol co-treated with TGFB1 protein] results in increased expression of TIAM2 mRNA (PMID 30165855)
- [Estradiol co-treated with TGFB1 protein] results in increased expression of TICAM2 mRNA (PMID 30165855)
- [Estradiol co-treated with TGFB1 protein] results in increased expression of TIPARP mRNA (PMID 30165855)
- [Estradiol co-treated with TGFB1 protein] results in increased expression of TLL1 mRNA (PMID 30165855)
- [Estradiol co-treated with TGFB1 protein] results in increased expression of TLNRD1 mRNA (PMID 30165855)
- [Estradiol co-treated with TGFB1 protein] results in increased expression of TLR2 mRNA (PMID 30165855)
- [Estradiol co-treated with TGFB1 protein] results in increased expression of TMC7 mRNA (PMID 30165855)
- [Estradiol co-treated with TGFB1 protein] results in increased expression of TMCC1 mRNA (PMID 30165855)
- [Estradiol co-treated with TGFB1 protein] results in increased expression of TMED7-TICAM2 mRNA (PMID 30165855)
- [Estradiol co-treated with TGFB1 protein] results in increased expression of TMEM132A mRNA (PMID 30165855)
- [Estradiol co-treated with TGFB1 protein] results in increased expression of TMEM154 mRNA (PMID 30165855)
- [Estradiol co-treated with TGFB1 protein] results in increased expression of TMEM200A mRNA (PMID 30165855)
- [Estradiol co-treated with TGFB1 protein] results in increased expression of TMEM200B mRNA (PMID 30165855)
- [Estradiol co-treated with TGFB1 protein] results in increased expression of TMEM263 mRNA (PMID 30165855)
- [Estradiol co-treated with TGFB1 protein] results in increased expression of TMEM44 mRNA (PMID 30165855)
- [Estradiol co-treated with TGFB1 protein] results in increased expression of TMEM45A mRNA (PMID 30165855)
- [Estradiol co-treated with TGFB1 protein] results in increased expression of TMEM92 mRNA (PMID 30165855)
- [Estradiol co-treated with TGFB1 protein] results in increased expression of TMSB15B mRNA (PMID 30165855)
- [Estradiol co-treated with TGFB1 protein] results in increased expression of TNC mRNA (PMID 30165855)
- [Estradiol co-treated with TGFB1 protein] results in increased expression of TNFAIP1 mRNA (PMID 30165855)
- [Estradiol co-treated with TGFB1 protein] results in increased expression of TNFAIP6 mRNA (PMID 30165855)
- [Estradiol co-treated with TGFB1 protein] results in increased expression of TNFRSF19 mRNA (PMID 30165855)
- [Estradiol co-treated with TGFB1 protein] results in increased expression of TNFRSF6B mRNA (PMID 30165855)
- [Estradiol co-treated with TGFB1 protein] results in increased expression of TNNT1 mRNA (PMID 30165855)
- [Estradiol co-treated with TGFB1 protein] results in increased expression of TNS1 mRNA (PMID 30165855)
- [Estradiol co-treated with TGFB1 protein] results in increased expression of TNS4 mRNA (PMID 30165855)
- [Estradiol co-treated with TGFB1 protein] results in increased expression of TOX mRNA (PMID 30165855)
- [Estradiol co-treated with TGFB1 protein] results in increased expression of TP53I3 mRNA (PMID 30165855)
- [Estradiol co-treated with TGFB1 protein] results in increased expression of TPM1 mRNA (PMID 30165855)
- [Estradiol co-treated with TGFB1 protein] results in increased expression of TPM4 mRNA (PMID 30165855)
- [Estradiol co-treated with TGFB1 protein] results in increased expression of TPST1 mRNA (PMID 30165855)
- [Estradiol co-treated with TGFB1 protein] results in increased expression of TRABD2B mRNA (PMID 30165855)
- [Estradiol co-treated with TGFB1 protein] results in increased expression of TRIM36 mRNA (PMID 30165855)
- [Estradiol co-treated with TGFB1 protein] results in increased expression of TRIM47 mRNA (PMID 30165855)
- [Estradiol co-treated with TGFB1 protein] results in increased expression of TRIML2 mRNA (PMID 30165855)
- [Estradiol co-treated with TGFB1 protein] results in increased expression of TRIO mRNA (PMID 30165855)
- [Estradiol co-treated with TGFB1 protein] results in increased expression of TRO mRNA (PMID 30165855)
- [Estradiol co-treated with TGFB1 protein] results in increased expression of TRPC1 mRNA (PMID 30165855)
- [Estradiol co-treated with TGFB1 protein] results in increased expression of TSC22D1 mRNA (PMID 30165855)
- [Estradiol co-treated with TGFB1 protein] results in increased expression of TSC22D2 mRNA (PMID 30165855)
- [Estradiol co-treated with TGFB1 protein] results in increased expression of TSHZ3 mRNA (PMID 30165855)
- [Estradiol co-treated with TGFB1 protein] results in increased expression of TSPAN5 mRNA (PMID 30165855)
- [Estradiol co-treated with TGFB1 protein] results in increased expression of TTC21A mRNA (PMID 30165855)
- [Estradiol co-treated with TGFB1 protein] results in increased expression of TTLL7 mRNA (PMID 30165855)
- [Estradiol co-treated with TGFB1 protein] results in increased expression of TTPAL mRNA (PMID 30165855)
- [Estradiol co-treated with TGFB1 protein] results in increased expression of TUBA1A mRNA (PMID 30165855)
- [Estradiol co-treated with TGFB1 protein] results in increased expression of TUBA4A mRNA (PMID 30165855)
- [Estradiol co-treated with TGFB1 protein] results in increased expression of TUBB3 mRNA (PMID 30165855)
- [Estradiol co-treated with TGFB1 protein] results in increased expression of TUFT1 mRNA (PMID 30165855)
- [Estradiol co-treated with TGFB1 protein] results in increased expression of TWIST2 mRNA (PMID 30165855)
- [Estradiol co-treated with TGFB1 protein] results in increased expression of UAP1 mRNA (PMID 30165855)
- [Estradiol co-treated with TGFB1 protein] results in increased expression of UBALD2 mRNA (PMID 30165855)
- [Estradiol co-treated with TGFB1 protein] results in increased expression of UBASH3B mRNA (PMID 30165855)
- [Estradiol co-treated with TGFB1 protein] results in increased expression of UCN2 mRNA (PMID 30165855)
- [Estradiol co-treated with TGFB1 protein] results in increased expression of UGDH mRNA (PMID 30165855)
- [Estradiol co-treated with TGFB1 protein] results in increased expression of USPL1 mRNA (PMID 30165855)
- [Estradiol co-treated with TGFB1 protein] results in increased expression of VASH2 mRNA (PMID 30165855)
- [Estradiol co-treated with TGFB1 protein] results in increased expression of VAV2 mRNA (PMID 30165855)
- [Estradiol co-treated with TGFB1 protein] results in increased expression of VCAN mRNA (PMID 30165855)
- [Estradiol co-treated with TGFB1 protein] results in increased expression of VDR mRNA (PMID 30165855)
- [Estradiol co-treated with TGFB1 protein] results in increased expression of VEGFC mRNA (PMID 30165855)
- [Estradiol co-treated with TGFB1 protein] results in increased expression of VIM mRNA (PMID 30165855)
- [Estradiol co-treated with TGFB1 protein] results in increased expression of VLDLR mRNA (PMID 30165855)
- [Estradiol co-treated with TGFB1 protein] results in increased expression of VMP1 mRNA (PMID 30165855)
- [Estradiol co-treated with TGFB1 protein] results in increased expression of VSIG10L mRNA (PMID 30165855)
- [Estradiol co-treated with TGFB1 protein] results in increased expression of VSTM2L mRNA (PMID 30165855)
- [Estradiol co-treated with TGFB1 protein] results in increased expression of VXN mRNA (PMID 30165855)
- [Estradiol co-treated with TGFB1 protein] results in increased expression of WDR91 mRNA (PMID 30165855)
- [Estradiol co-treated with TGFB1 protein] results in increased expression of WIPF1 mRNA (PMID 30165855)
- [Estradiol co-treated with TGFB1 protein] results in increased expression of WNK4 mRNA (PMID 30165855)
- [Estradiol co-treated with TGFB1 protein] results in increased expression of WNT3 mRNA (PMID 30165855)
- [Estradiol co-treated with TGFB1 protein] results in increased expression of WNT5A mRNA (PMID 30165855)
- [Estradiol co-treated with TGFB1 protein] results in increased expression of WNT5B mRNA (PMID 30165855)
- [Estradiol co-treated with TGFB1 protein] results in increased expression of WNT7A mRNA (PMID 30165855)
- [Estradiol co-treated with TGFB1 protein] results in increased expression of WNT9A mRNA (PMID 30165855)
- [Estradiol co-treated with TGFB1 protein] results in increased expression of XDH mRNA (PMID 30165855)
- [Estradiol co-treated with TGFB1 protein] results in increased expression of ZBED2 mRNA (PMID 30165855)
- [Estradiol co-treated with TGFB1 protein] results in increased expression of ZBTB46 mRNA (PMID 30165855)
- [Estradiol co-treated with TGFB1 protein] results in increased expression of ZC3H12A mRNA (PMID 30165855)
- [Estradiol co-treated with TGFB1 protein] results in increased expression of ZDHHC17 mRNA (PMID 30165855)
- [Estradiol co-treated with TGFB1 protein] results in increased expression of ZEB1 mRNA (PMID 30165855)
- [Estradiol co-treated with TGFB1 protein] results in increased expression of ZEB2 mRNA (PMID 30165855)
- [Estradiol co-treated with TGFB1 protein] results in increased expression of ZFP36L1 mRNA (PMID 30165855)
- [Estradiol co-treated with TGFB1 protein] results in increased expression of ZFP36L2 mRNA (PMID 30165855)
- [Estradiol co-treated with TGFB1 protein] results in increased expression of ZFP57 mRNA (PMID 30165855)
- [Estradiol co-treated with TGFB1 protein] results in increased expression of ZFP69B mRNA (PMID 30165855)
- [Estradiol co-treated with TGFB1 protein] results in increased expression of ZFP92 mRNA (PMID 30165855)
- [Estradiol co-treated with TGFB1 protein] results in increased expression of ZNF22 mRNA (PMID 30165855)
- [Estradiol co-treated with TGFB1 protein] results in increased expression of ZNF354A mRNA (PMID 30165855)
- [Estradiol co-treated with TGFB1 protein] results in increased expression of ZNF365 mRNA (PMID 30165855)
- [Estradiol co-treated with TGFB1 protein] results in increased expression of ZNF385B mRNA (PMID 30165855)
- [Estradiol co-treated with TGFB1 protein] results in increased expression of ZNF469 mRNA (PMID 30165855)
- [Estradiol co-treated with TGFB1 protein] results in increased expression of ZNF532 mRNA (PMID 30165855)
- [Estradiol co-treated with TGFB1 protein] results in increased expression of ZNF569 mRNA (PMID 30165855)
- [Estradiol co-treated with TGFB1 protein] results in increased expression of ZNF697 mRNA (PMID 30165855)
- [Estradiol co-treated with TGFB1 protein] results in increased expression of ZNF703 mRNA (PMID 30165855)
- [Estradiol co-treated with TGFB1 protein] results in increased expression of ZNF704 mRNA (PMID 30165855)
- [Estradiol co-treated with TGFB1 protein] results in increased expression of ZNF853 mRNA (PMID 30165855)
- [Estradiol co-treated with TGFB1 protein] results in increased expression of ZSWIM4 mRNA (PMID 30165855)
- [TGFB1 protein results in decreased metabolism of Androgens] which results in decreased chemical synthesis of Estradiol (PMID 18635743)
- [Estradiol co-treated with Progesterone] results in decreased expression of TGFB2 mRNA (PMID 20660070)
- [Estradiol co-treated with Tetrachlorodibenzodioxin] results in decreased expression of TGFB2 mRNA (PMID 19619570)
- [Progesterone co-treated with Estradiol] results in decreased expression of TGFB2 mRNA (PMID 17404688)
- [Raloxifene Hydrochloride co-treated with Estradiol] results in increased expression of TGFB2 mRNA (PMID 21185374)
- [Progesterone co-treated with Estradiol] results in decreased expression of TGFB3 mRNA (PMID 17404688)
- [Estradiol co-treated with Tetrachlorodibenzodioxin] results in increased expression of TGFBI mRNA (PMID 19619570)
- [Estradiol co-treated with Tetrachlorodibenzodioxin] results in decreased expression of TGM2 mRNA (PMID 19619570)
- [Progesterone co-treated with Estradiol] results in decreased expression of TGM2 mRNA (PMID 17404688)
- Estradiol results in increased expression of and results in increased secretion of TH protein (PMID 27271280)
- [Estradiol co-treated with Progesterone] results in decreased expression of THBD mRNA (PMID 20660070)
- [Estradiol co-treated with Tetrachlorodibenzodioxin] results in increased expression of THBD mRNA (PMID 19619570)
- [Progesterone co-treated with Estradiol] results in increased expression of THBD mRNA (PMID 17404688)
- [Estradiol co-treated with Progesterone] results in decreased expression of THBS1 mRNA (PMID 20660070)
- [Estradiol co-treated with Tetrachlorodibenzodioxin] results in decreased expression of THBS1 mRNA (PMID 19619570)
- [Progesterone co-treated with Estradiol] results in increased expression of THBS2 mRNA (PMID 20226447)
- [Estradiol co-treated with Progesterone] results in increased expression of THEM4 mRNA (PMID 20660070)
- [Progesterone co-treated with Estradiol] results in increased expression of THSD7A mRNA (PMID 17404688)
- [Estradiol co-treated with Progesterone] results in increased expression of THUMPD1 mRNA (PMID 20660070)
- [Progesterone co-treated with Estradiol] results in decreased expression of THY1 mRNA (PMID 17404688)
- [Estradiol co-treated with Tetrachlorodibenzodioxin] results in decreased expression of TIAM1 mRNA (PMID 19619570)
- [Estradiol co-treated with Norethindrone Acetate] results in increased expression of TIAM2 mRNA (PMID 22217510)
- [Estradiol co-treated with Progesterone] results in increased expression of TIGD2 mRNA (PMID 20660070)
- [Estradiol co-treated with TNF protein] results in increased expression of TIMP1 mRNA (PMID 36142876)
- [Progesterone co-treated with Estradiol] results in increased expression of TIMP1 mRNA (PMID 20226447)
- 2-(4-morpholinyl)-8-phenyl-4H-1-benzopyran-4-one inhibits the reaction [Estradiol results in decreased expression of TIMP2 mRNA] (PMID 19956873)
- 2-(4-morpholinyl)-8-phenyl-4H-1-benzopyran-4-one inhibits the reaction [Estradiol results in decreased expression of TIMP2 protein] (PMID 19956873)
- [Estradiol co-treated with Norethindrone Acetate] results in increased expression of TIMP2 mRNA (PMID 22217510)
- Fulvestrant inhibits the reaction [Estradiol results in decreased expression of TIMP2 mRNA] (PMID 19956873)
- Fulvestrant inhibits the reaction [Estradiol results in decreased expression of TIMP2 protein] (PMID 19956873)
- [Estradiol co-treated with Progesterone] results in decreased expression of TIMP3 mRNA (PMID 20660070)
- [Estradiol co-treated with Tetrachlorodibenzodioxin] results in decreased expression of TIMP3 mRNA (PMID 19619570)
- [Progesterone co-treated with Estradiol] results in decreased expression of TIMP3 mRNA (PMID 20226447)
- [Estradiol co-treated with Tetrachlorodibenzodioxin] results in decreased expression of TIMP4 mRNA (PMID 19619570)
- [Estradiol co-treated with Progesterone] results in increased expression of TIPARP mRNA (PMID 20660070)
- [Estradiol co-treated with Tetrachlorodibenzodioxin] results in increased expression of TIPARP mRNA (PMID 19619570)
- [Estradiol co-treated with Progesterone] results in increased expression of TJP2 mRNA (PMID 20660070)
- [Estradiol co-treated with Norethindrone Acetate] results in increased expression of TLR2 mRNA (PMID 22217510)
- [Progesterone co-treated with Estradiol] results in increased expression of TLR2 mRNA (PMID 17404688)
- [Estradiol co-treated with Norethindrone Acetate] results in increased expression of TLR8 mRNA (PMID 22217510)
- Fulvestrant inhibits the reaction [Estradiol results in decreased expression of TM4SF1 mRNA] (PMID 31646340)
- [Estradiol co-treated with Norethindrone Acetate] results in increased expression of TMEM120A mRNA (PMID 22217510)
- [Estradiol co-treated with Progesterone] results in decreased expression of TMEM120B mRNA (PMID 20660070)
- [Estradiol co-treated with Norethindrone Acetate] results in increased expression of TMEM121B mRNA (PMID 22217510)
- [Estradiol co-treated with Progesterone] results in decreased expression of TMEM132A mRNA (PMID 20660070)
- [Estradiol co-treated with Progesterone] results in increased expression of TMEM132C mRNA (PMID 20660070)
- [Estradiol co-treated with Progesterone] results in decreased expression of TMEM158 mRNA (PMID 20660070)
- [Progesterone co-treated with Estradiol] results in decreased expression of TMEM158 mRNA (PMID 17404688)
- [Estradiol co-treated with Progesterone] results in decreased expression of TMEM163 mRNA (PMID 20660070)
- [Estradiol co-treated with Progesterone] results in decreased expression of TMEM200A mRNA (PMID 20660070)
- [Estradiol co-treated with Tetrachlorodibenzodioxin] results in decreased expression of TMEM45A mRNA (PMID 19619570)
- [Estradiol co-treated with Progesterone] results in decreased expression of TMEM47 mRNA (PMID 20660070)
- [Estradiol co-treated with Progesterone] results in increased expression of TMEM61 mRNA (PMID 20660070)
- [Estradiol co-treated with Progesterone] results in decreased expression of TMOD1 mRNA (PMID 20660070)
- [Estradiol co-treated with Tetrachlorodibenzodioxin] results in increased expression of TMPRSS2 mRNA (PMID 19619570)
- [Raloxifene Hydrochloride co-treated with Estradiol] results in increased expression of TMPRSS2 mRNA (PMID 21185374)
- [Estradiol co-treated with Progesterone] results in decreased expression of TMPRSS3 mRNA (PMID 20660070)
- [Estradiol co-treated with Tetrachlorodibenzodioxin] results in decreased expression of TMPRSS3 mRNA (PMID 19619570)
- [Estradiol co-treated with Tetrachlorodibenzodioxin] results in increased expression of TMPRSS4 mRNA (PMID 19619570)
- [Progesterone co-treated with Estradiol] results in decreased expression of TMSB15A mRNA (PMID 17404688)
- [Estradiol co-treated with Progesterone] results in decreased expression of TMSB15B mRNA (PMID 20660070)
- [Estradiol co-treated with Progesterone] results in increased expression of TMTC1 mRNA (PMID 20660070)
- [Estradiol co-treated with Bucladesine co-treated with Medroxyprogesterone Acetate] results in decreased expression of TNC mRNA (PMID 20823114)
- [Estradiol co-treated with Progesterone] results in decreased expression of TNC mRNA (PMID 20660070)
- [Progesterone co-treated with Estradiol] results in increased expression of TNC mRNA (PMID 20226447)
- [Estradiol co-treated with Medroxyprogesterone Acetate] results in decreased secretion of TNF protein (PMID 15866426)
- Estradiol inhibits the reaction [TNF protein results in increased expression of TNFRSF11B mRNA] (PMID 24771768)
- Estradiol inhibits the reaction [TNF protein results in increased expression of VCAM1 mRNA] (PMID 12547825)
- Estradiol inhibits the reaction [Vaccines, Virus-Like Particle results in increased expression of TNF protein] (PMID 20130130)
- Estradiol promotes the reaction [Poly I-C results in increased expression of TNF protein] (PMID 30017638)
- Estradiol results in increased expression of and results in increased secretion of TNF protein (PMID 24039973)
- Fulvestrant inhibits the reaction [Estradiol results in increased expression of and results in increased secretion of TNF protein] (PMID 24039973)
- Fulvestrant inhibits the reaction [Estradiol results in increased expression of TNF] (PMID 20056579)
- [Lipopolysaccharides co-treated with Estradiol] results in increased secretion of TNF protein (PMID 32328699)
- [Progesterone co-treated with Estradiol] inhibits the reaction [Vaccines, Virus-Like Particle results in increased expression of TNF protein] (PMID 20130130)
- 4-(2-aminoethyl)benzenesulfonylfluoride inhibits the reaction [[Estradiol co-treated with Progesterone] results in decreased expression of TNFAIP6 mRNA] (PMID 20660070)
- [Estradiol co-treated with Progesterone] results in decreased expression of TNFAIP6 mRNA (PMID 20660070)
- N-(2(R)-2-(hydroxamidocarbonylmethyl)-4-methylpentanoyl)-L-tryptophan methylamide inhibits the reaction [[Estradiol co-treated with Progesterone] results in decreased expression of TNFAIP6 mRNA] (PMID 20660070)
- pepstatin inhibits the reaction [[Estradiol co-treated with Progesterone] results in decreased expression of TNFAIP6 mRNA] (PMID 20660070)
- [Estradiol co-treated with Progesterone] results in decreased expression of TNFAIP8 mRNA (PMID 20660070)
- [Estradiol co-treated with Progesterone] results in decreased expression of TNFRSF11A mRNA (PMID 20660070)
- 4-(2-aminoethyl)benzenesulfonylfluoride inhibits the reaction [[Estradiol co-treated with Progesterone] results in decreased expression of TNFRSF11B mRNA] (PMID 20660070)
- [Estradiol co-treated with Progesterone] results in decreased expression of TNFRSF11B mRNA (PMID 20660070)
- [Estradiol co-treated with Tetrachlorodibenzodioxin] results in increased expression of TNFRSF11B mRNA (PMID 19619570)
- Fulvestrant inhibits the reaction [Estradiol results in decreased expression of TNFRSF11B mRNA] (PMID 31646340)
- N-(2(R)-2-(hydroxamidocarbonylmethyl)-4-methylpentanoyl)-L-tryptophan methylamide inhibits the reaction [[Estradiol co-treated with Progesterone] results in decreased expression of TNFRSF11B mRNA] (PMID 20660070)
- [Progesterone co-treated with Estradiol] results in decreased expression of TNFRSF11B mRNA (PMID 17404688)
- SB 203580 promotes the reaction [[Estradiol co-treated with Progesterone] results in decreased expression of TNFRSF11B mRNA] (PMID 20660070)
- Estradiol inhibits the reaction [Etoposide results in increased expression of TNFRSF12A mRNA] (PMID 19426747)
- [Estradiol co-treated with Progesterone] results in decreased expression of TNFRSF19 mRNA (PMID 20660070)
- [Estradiol co-treated with Progesterone] results in decreased expression of TNFRSF1B mRNA (PMID 20660070)
- [Estradiol co-treated with Progesterone] results in decreased expression of TNFRSF21 mRNA (PMID 20660070)
- [Estradiol co-treated with Tetrachlorodibenzodioxin] results in decreased expression of TNFRSF21 mRNA (PMID 19619570)
- [Progesterone co-treated with Estradiol] results in decreased expression of TNFRSF21 mRNA (PMID 17404688)
- [Progesterone co-treated with Estradiol] results in decreased expression of TNFRSF4 mRNA (PMID 17404688, 18692832)
- [Estradiol co-treated with Progesterone] results in decreased expression of TNFSF10 mRNA (PMID 20660070)
